Left side:
- 4-nitrotoluene: CHEBI:35227; formula C7H7NO2, charge 0; SMILES Cc1ccc([N+](=O)[O-])cc1
- O2 [dioxygen]: CHEBI:15379; formula O2, charge 0; SMILES O=O
- 2 x reduced [2Fe-2S]-[ferredoxin]: GENERIC:10001; reactive part [2Fe-2S](1+) (CHEBI:33738)
- 2 x H(+) [hydron]: CHEBI:15378; formula H, charge 1; SMILES [H+]
Right side:
- 4-nitrobenzyl alcohol: CHEBI:41214; formula C7H7NO3, charge 0; SMILES O=[N+]([O-])c1ccc(CO)cc1
- H2O [water]: CHEBI:15377; formula H2O, charge 0; SMILES O
- 2 x oxidized [2Fe-2S]-[ferredoxin]: GENERIC:10000; reactive part [2Fe-2S](2+) (CHEBI:33737)
Reaction SMILES (left to right): CC1=CC=C([N+](=O)[O-])C=C1.S1[Fe]S[Fe+]1.S1[Fe]S[Fe+]1.O=O.[H+].[H+]>>O=[N+]([O-])C1=CC=C(CO)C=C1.S1[Fe+]S[Fe+]1.S1[Fe+]S[Fe+]1.[H]O[H]
Status: approved, chemically balanced.

Literature: PMID:9555884

These participants make up RHEA:80359: 4-nitrotoluene + 2 reduced [2Fe-2S]-[ferredoxin] + O2 + 2 H(+) = 4-nitrobenzyl alcohol + 2 oxidized [2Fe-2S]-[ferredoxin] + H2O
Cross-references: MetaCyc R361-RXN
